MNXR176474: nitric oxide reductase (pseudoazurin, nitrous-oxide forming)

Reaction: 2 nitric oxide (MNXM1107902) + a reduced pseudoazurin (MNXM21530) = 2 an oxidized pseudoazurin (MNXM20150) + nitrous oxide (MNXM738430) + H2O (WATER)
Not balanced or not checked.
Compounds:
- nitric oxide (MNXM1107902; chebi:16480), NO, charge 0, SMILES [N]=O
- a reduced pseudoazurin (MNXM21530; metacycM:Reduced-Pseudoazurins)
- an oxidized pseudoazurin (MNXM20150; metacycM:Oxidized-Pseudoazurins)
- nitrous oxide (MNXM738430; chebi:17045), N2O, charge 0, SMILES N#[N+][O-]
- H2O (WATER; mnx:WATER), H2O, charge 0, SMILES [H]O[H]
EC numbers: 1.7.9.-

The same reaction in each source database:
- ModelSEED rxn23072 (nitric oxide reductase (pseudoazurin, nitrous-oxide forming); RXN-12643.c): H2O + Nitrous oxide + 2 Oxidized-Pseudoazurins = 2 H+ + 2 NO + Reduced-Pseudoazurins
- ModelSEED rxn23073 (nitric oxide reductase (pseudoazurin, nitrous-oxide forming); RXN-12643.p): H2O + Nitrous oxide + 2 Oxidized-Pseudoazurins = 2 H+ + 2 NO + Reduced-Pseudoazurins
